References for The Synthetic Chloride Transporters (SClTr) Family (TC 1.D.322)

Chowdhury, S.M., N.J. Daood, K.R. Lewis, R. Salam, H. Zhu, and N. Busschaert. (2025). Development of synthetic chloride transporters using high-throughput screening and machine learning. Digit Discov. [Epub: Ahead of Print]